Metabolic pathways network of potential biomarkers from KEGG
Lipidomics based on UHPLC/Q-TOF-MS to characterize lipid metabolic profiling in patients with newly diagnosed type 2 diabetes mellitus with dyslipidemia. Xunlong Zhong, et al. Heliyon. 2024 Feb 29;10(4). PMC10884851, F4

The metabolic pathways network of potential biomarkers from KEGG. The red upward arrow and blue downward arrow indicate that potential biomarkers are upregulated or downregulated in the NDDD and HL groups, respectively. (For interpretation of the references to colour in this figure legend, the reader is referred to the Web version of this article.)
